A KEGG ortholog group

Functional classification:
- KEGG Orthology (KO) > Brite Hierarchies > Protein families: signaling and cellular processes > Domain-containing proteins not elsewhere classified
- Domain-containing proteins not elsewhere classified > Other domain-containing proteins > Armadillo repeat domain-containing proteins

The ortholog described above: G-protein coupled receptor-associated sorting protein 3
KEGG ortholog K26234
Symbol: BHLHB9, GPRASP3

Genes in model organisms:
- Homo sapiens (human): GPRASP3
- Mus musculus (house mouse): Bhlhb9
- Rattus norvegicus (rat): Gprasp3

References:
- Heese K et al. Characterizing the new transcription regulator protein p60TRP. J Cell Biochem 91:1030-42 (2004) PMID:15034937
